CellML model: Approximate model of cooperative activation and crossbridge cycling in cardiac muscle using ordinary differential equations

Publication: PMID 18234826

This cellML model is known to run in both PCEnv and COR. The units have been checked and they are consistent.
Abstract: We develop a point model of the cardiac myofilament (MF) to simulate wide variety of experimental muscle characterizations including Force-Ca relations and twitches under isometric, isosarcometric, isotonic and auxotonic conditions. Complex MF behaviors are difficult to model because spatial interactions cannot be directly implemented as ordinary differential equations (ODEs). We therefore allow phenomenological approximations with careful consideration to the relationships with the underlying biophysical mechanisms. We describe new formulations that avoid mean-field approximations found in most existing MF models. To increase the scope and applicability of the model, we include length- and temperature-dependent effects that play important roles in MF response. We have also included a representation of passive restoring forces to simulate isolated cell shortening protocols. Possessing both computational efficiency and the ability to simulate a wide variety of muscle responses, the MF representation is well-suited for coupling to existing cardiac cell models of electrophysiology and Ca-handling mechanisms. To illustrate this suitability, the MF model is coupled to the Chicago rabbit cardiomyocyte model. The combined model generates realistic appearing action potentials, intracellular Ca transients, and cell shortening signals. The combined model also demonstrates that the feedback effects of force on Ca binding to troponin can modify the cystolic Ca transient.
Note that the current CellMl model describes the rat model of myofilamentcontraction. One of the goals of the published work by Rice et al. was to develop a model of the myofilaments which could be coupled to existing models of cardiac electrophysiology and Ca-handling mechanisms. Similarly, it is our intention to be able to couple the CellML model of myofilament contration with cardiac models of electrophysiology and calcium change. To achieve this we will first have to modify the rat myofilament model to convert it to a rabbit myofilament model. This can be achieved by decreasing the transition rates in the crossbridge cycle by a factor of 5 to simulate the changes in myosin isoforms (rat is predominately V1 while rabbit is V3) and species-based changes in rate. We can then couple the model to the Chicago rabbit ventricular myocyte model by using the cytosolic Ca concentration ([Ca]c) from the Chicago model as the input to the myofilament model. Other minor modifications are also required, as described in the paper below:
Approximate model of cooperative activation and crossbridge cycling in cardiac muscle using ordinary differential equations, John Jeremy Rice, Fei Wang, Donald M. Bers and Pieter P. de Tombe, 2008, Biophysical Journal . (A PDF version of the article is available to journal subscribers on the Biophysical Journal website.) PubMed ID: 18234826

Component sarcomere_geometry
  sovr_ze = {len_thick / 2 if len_thick / 2 < SL / 2; otherwise SL / 2}
  sovr_cle = {SL / 2 - (SL - len_thin) if SL / 2 - (SL - len_thin) > len_hbare / 2; otherwise len_hbare / 2}
  len_sovr = sovr_ze - sovr_cle
  SOVFThick = len_sovr * 2 / (len_thick - len_hbare)
  SOVFThin = len_sovr / len_thin
Component Ca_binding_to_troponin_to_thin_filament_regulation
  values: TRPNCaL = 0.5, TRPNCaH = 0.5, Qkon = 1.5, Qkoff = 1.3, Qkn_p = 1.6, Qkp_n = 1.6, kon = 0.05 second order rate constant, koffL = 0.25 first order rate constant, koffH = 0.025 first order rate constant, perm50 = 0.5, nperm = 15, kn_p = 0.5 first order rate constant, kp_n = 0.05 first order rate constant, koffmod = 1
  konT = kon * Qkon^((TmpC - 37) / 10)
  koffLT = koffL * koffmod * Qkoff^((TmpC - 37) / 10)
  koffHT = koffH * koffmod * Qkoff^((TmpC - 37) / 10)
  kn_pT = kn_p * permtot * Qkn_p^((TmpC - 37) / 10)
  kp_nT = kp_n * inprmt * Qkp_n^((TmpC - 37) / 10)
  permtot = abs(1 / (1 + (perm50 / Tropreg)^nperm))^0.5
  inprmt = {1 / permtot if 1 / permtot < 100; otherwise 100}
  d(TRPNCaL)/dtime = dTRPNCaL
  dTRPNCaL = konT * Cai * (1 - TRPNCaL) - koffLT * TRPNCaL
  d(TRPNCaH)/dtime = dTRPNCaH
  dTRPNCaH = konT * Cai * (1 - TRPNCaH) - koffHT * TRPNCaH
  Tropreg = (1 - SOVFThin) * TRPNCaL + SOVFThin * TRPNCaH
Component thin_filament_regulation_and_crossbridge_cycling_rates
  values: fapp = 0.5 first order rate constant, gapp = 0.07 first order rate constant, hf = 2 first order rate constant, hb = 0.4 first order rate constant, gxb = 0.07 first order rate constant, gslmod = 6, hfmdc = 5, hbmdc = 0, sigmap = 8, sigman = 1, xbmodsp = 1, Qfapp = 6.25, Qgapp = 2.5, Qhf = 6.25, Qhb = 6.25, Qgxb = 6.25
  fappT = fapp * xbmodsp * Qfapp^((TmpC - 37) / 10)
  gapslmd = 1 + (1 - SOVFThick) * gslmod
  gappT = gapp * gapslmd * xbmodsp * Qgapp^((TmpC - 37) / 10)
  hfmd = exp((-xXBprer) / abs(xXBprer) * hfmdc * (xXBprer / x_0)^2)
  hbmd = exp((xXBpostr - x_0) / abs(xXBpostr - x_0) * hbmdc * ((xXBpostr - x_0) / x_0)^2)
  hfT = hf * hfmd * xbmodsp * Qhf^((TmpC - 37) / 10)
  hbT = hb * hbmd * xbmodsp * Qhb^((TmpC - 37) / 10)
  gxbmd = {exp(sigmap * ((x_0 - xXBpostr) / x_0)^2) if xXBpostr < x_0; otherwise exp(sigman * ((xXBpostr - x_0) / x_0)^2)}
  gxbT = gxb * gxbmd * xbmodsp * Qgxb^((TmpC - 37) / 10)
Component regulation_and_crossbridge_cycling_state_equations
  values: XBpostr = 0.01, XBprer = 0.01, N_NoXB = 0.99, P_NoXB = 0.01, N = 0.97
  d(N_NoXB)/dtime = kp_nT * P_NoXB - kn_pT * N_NoXB
  d(P_NoXB)/dtime = kn_pT * N_NoXB - kp_nT * P_NoXB
  d(N)/dtime = kp_nT * P - kn_pT * N
  d(XBprer)/dtime = dXBprer
  dXBprer = fappT * P + hbT * XBpostr - (gappT * XBprer + hfT * XBprer)
  d(XBpostr)/dtime = dXBpostr
  dXBpostr = hfT * XBprer - (hbT * XBpostr + gxbT * XBpostr)
  P = 1 - N - XBprer - XBpostr
Component mean_strain_of_strongly_bound_states
  values: xXBpostr = 0 micrometre, xXBprer = 0.007 micrometre, xPsi = 2
  d(xXBprer)/dtime = dxXBprer
  dxXBprer = dSL / 2 + xPsi / dutyprer * (fappT * (-xXBprer) + hbT * (xXBpostr - (x_0 + xXBprer)))
  d(xXBpostr)/dtime = dxXBpostr
  dxXBpostr = dSL / 2 + xPsi / dutypostr * hfT * (xXBprer + x_0 - xXBpostr)
  dutyprer = (hbT * fappT + gxbT * fappT) / (fappT * hfT + gxbT * hfT + gxbT * gappT + hbT * fappT + hbT * gappT + gxbT * fappT)
  dutypostr = fappT * hfT / (fappT * hfT + gxbT * hfT + gxbT * gappT + hbT * fappT + hbT * gappT + gxbT * fappT)
Component normalised_active_and_passive_force
  values: SL = 2 micrometre, SLmin = 1.4 micrometre, SLmax = 2.4 micrometre, kxb = 120 millinewton per millimetre2, intf = 0 unit normalised force millisecond, SL_c = 2.25 micrometre, SLrest = 1.85 micrometre, SLset = 1.9 micrometre, constant_afterload = 0.001 unit normalised force, PCon_t = 0.002 unit normalised force, PExp_t = 10 per micrometre, PCon_c = 0.02 unit normalised force, PExp_c = 70 per micrometre, massf = 50 unit normalised force millisecond2 per micrometre, visc = 3 unit normalised force millisecond per micrometre, KSE = 1 unit normalised force per micrometre
  SSXBprer = (hb * fapp + gxb * fapp) / (fapp * hf + gxb * hf + gxb * gapp + hb * fapp + hb * gapp + gxb * fapp)
  SSXBpostr = fapp * hf / (fapp * hf + gxb * hf + gxb * gapp + hb * fapp + hb * gapp + gxb * fapp)
  Fnordv = kxb * x_0 * SSXBpostr
  force = kxb * SOVFThick * (xXBpostr * XBpostr + xXBprer * XBprer)
  active = 1 * force / Fnordv
  ppforce_t = (SL - SLrest) / abs(SL - SLrest) * PCon_t * (exp(PExp_t * abs(SL - SLrest)) - 1)
  ppforce_c = {PCon_c * (exp(PExp_c * abs(SL - SL_c)) - 1) if SL > SL_c; otherwise 0}
  ppforce = ppforce_t + ppforce_c
  preload = abs(SLset - SLrest) / (SLset - SLrest) * PCon_t * (exp(PExp_t * abs(SLset - SLrest)) - 1)
  afterload = {constant_afterload if SL > SL_c; KSE * (SLset - SL) if SL > SL_c; otherwise 0}
  d(SL)/dtime = dSL
  dSL = {(intf + (SLset - SL) * visc) / massf if SL <= SLmax and SL > SLmin; otherwise 0}
  d(intf)/dtime = preload + afterload - (ppforce + active)
Component calculation_of_micromolar_per_millisecondes_of_Ca_for_apparent_Ca_binding
  values: kxb = 120 millinewton per millimetre2, Trop_conc = 70 micromolar
  FrSBXB = (XBpostr + XBprer) / (SSXBpostr + SSXBprer)
  dFrSBXB = (dXBpostr + dXBprer) / (SSXBpostr + SSXBprer)
  dsovr_ze = {(-0.5) * dSL if SL < len_thick; otherwise 0}
  dsovr_cle = {(-0.5) * dSL if 2 * len_thin - SL > len_hbare; otherwise 0}
  dlen_sovr = dsovr_ze - dsovr_cle
  dSOVFThin = dlen_sovr / len_thin
  dSOVFThick = 2 * dlen_sovr / (len_thick - len_hbare)
  TropTot = Trop_conc * ((1 - SOVFThin) * TRPNCaL + SOVFThin * (FrSBXB * TRPNCaH + (1 - FrSBXB) * TRPNCaL))
  dTropTot = Trop_conc * ((-dSOVFThin) * TRPNCaL + (1 - SOVFThin) * dTRPNCaL + dSOVFThin * (FrSBXB * TRPNCaH + (1 - FrSBXB) * TRPNCaL) + SOVFThin * (dFrSBXB * TRPNCaH + FrSBXB * dTRPNCaH + (1 - FrSBXB) * dTRPNCaL - dFrSBXB * TRPNCaL))
  dforce = kxb * dSOVFThick * (xXBpostr * XBpostr + xXBprer * XBprer) + kxb * SOVFThick * (dxXBpostr * XBpostr + xXBpostr * dXBpostr + dxXBprer * XBprer + xXBprer * dXBprer)
Component equation_for_simulated_calcium_transient
  values: tau1 = 20 millisecond, tau2 = 110 millisecond, start_time = 5 millisecond, Ca_amplitude = 1.45 micromolar, Ca_diastolic = 0.09 micromolar
  beta = (tau1 / tau2)^((-1) / (tau1 / tau2 - 1)) - (tau1 / tau2)^((-1) / (1 - tau2 / tau1))
  Cai = {(Ca_amplitude - Ca_diastolic) / beta * (exp((-(time - start_time)) / tau1) - exp((-(time - start_time)) / tau2)) + Ca_diastolic if time > start_time; otherwise Ca_diastolic}
Component model_parameters
  values: len_thin = 1.2 micrometre, len_thick = 1.65 micrometre, len_hbare = 0.1 micrometre, TmpC = 24 celsius, x_0 = 0.007 micrometre